Reaction: a-precursor-of-large-subunit-of-hydrogen (MNXM15435) + H2O (WATER) = a C terminal 32 amino-acid peptide (MNXM16427) + Precursor-of-hydrogenase-3 (MNXM21136)
Not balanced or not checked.
Compounds:
- a-precursor-of-large-subunit-of-hydrogen (MNXM15435; seedM:cpd28370)
- H2O (WATER; mnx:WATER), H2O, charge 0, SMILES [H]O[H]
- a C terminal 32 amino-acid peptide (MNXM16427; metacycM:C-terminal-32-aminoacid-Peptides)
- Precursor-of-hydrogenase-3 (MNXM21136; seedM:cpd27913)

The same reaction in each source database:
- ModelSEED: H2O + a-precursor-of-large-subunit-of-hydrogen = C-terminal-32-aminoacid-Peptides + Precursor-of-hydrogenase-3

Names: HycE processing protein; HycI; HycI peptidase; RXN0-3364.c
EC numbers: 3.4.23.51 (HycI peptidase)
Source identifiers: ModelSEED rxn26047
MetaNetX MNXR123170
